Organism: Thermus thermophilus (strain ATCC BAA-163 / DSM 7039 / HB27)

Member: Fructose-1,6-bisphosphate aldolase/phosphatase, gene fbp (TT_C0616), UniProt Q72K02, EC 3.1.3.11, 4.1.2.13
  beta-D-fructose 1,6-bisphosphate + H2O = beta-D-fructose 6-phosphate + phosphate [RHEA:11064] PMID:20348906
  beta-D-fructose 1,6-bisphosphate = D-glyceraldehyde 3-phosphate + dihydroxyacetone phosphate [RHEA:14729] PMID:20348906
  Cofactors: Mg(2+)
  Evidence for the pathway: curator inference (PMID:20348906)
Member: Phosphoenolpyruvate carboxykinase (ATP), gene pckA (TT_C1709), UniProt Q72GY7, EC 4.1.1.49
  oxaloacetate + ATP = phosphoenolpyruvate + ADP + CO2 [RHEA:18617]
  Cofactors: Mn(2+)
  Location: Cytoplasm
  Function: Involved in the gluconeogenesis. Catalyzes the conversion of oxaloacetate (OAA) to phosphoenolpyruvate (PEP) through direct phosphoryl transfer between the nucleoside triphosphate and OAA.
  Evidence for the pathway: by sequence model
Member: Glucose-6-phosphate isomerase, gene pgi (TT_C1710), UniProt Q72GY6, EC 5.3.1.9
  alpha-D-glucose 6-phosphate = beta-D-fructose 6-phosphate [RHEA:11816]
  Location: Cytoplasm
  Evidence for the pathway: by sequence model
Member: Triosephosphate isomerase, gene tpiA (TT_C0581), UniProt Q72K37, EC 5.3.1.1
  D-glyceraldehyde 3-phosphate = dihydroxyacetone phosphate [RHEA:18585]
  Location: Cytoplasm
  Evidence for the pathway: by sequence model

Pathway: gluconeogenesis (carbohydrate biosynthesis) in Thermus thermophilus (strain ATCC BAA-163 / DSM 7039 / HB27).
